Curated chemical-gene interactions, Comparative Toxicogenomics Database
Organism: Rattus norvegicus

Effects on cell and tissue processes:
- [Saccharin affects lipid metabolic process] which results in decreased abundance of the compound, in Feces (PMID 35588986)
- [lard affects regulation of fatty acid metabolic process] which results in increased abundance of the compound, in Mammary Glands, Animal (PMID 26115784)

Compound: eicosenoic acid (MeSH C572289)
